# MetR regulon

Organism: Citrobacter koseri ATCC BAA-895
Source: RegPrecise 3
Regulator type: Transcription factor
Regulation mode: repressor (activator)
Size: 11 genes in 10 operons
Method: comparative genomics reconstruction; positions are relative to the first gene's start codon

Regulated operons:
- metR. Site: GTGAAGGACTTTCAT at -13 (score 4.9). Genes: metR (CKO_00170): Homocysteine-responsive transcriptional regulator of methionine metabolism, LysR family.
- glyA. Site: GTGAAAAATCTGCAT at -209 (score 4.6). Genes: glyA (CKO_00237): Serine hydroxymethyltransferase (EC 2.1.2.1).
- metE2. Sites: ATGAAAAAGCGTCAC at -180 (score 4.1); GTGAATTTATTTCAA at -149 (score 4.2); ATGAATTTTTCTCGG at -129 (score 3.6). Genes: metE2 (CKO_01563): Methionine synthase II, vitamin-B12 independent (EC 2.1.1.14).
- luxS. Site: ATGCGCGTCTTTCAC at -81 (score 4.1). Genes: luxS (CKO_04036): S-ribosylhomocysteine lyase (EC 4.4.1.21) / Autoinducer-2 production protein LuxS.
- metH. Site: CTGAACATGTCTCAT at -50 (score 4.3). Genes: metH (CKO_03902): 5-methyltetrahydrofolate--homocysteine methyltransferase (EC 2.1.1.13).
- hmp. Site: ATGCAGATTTTTCAC at -125 (score 4.6). Genes: hmp (CKO_00235): Flavohemoprotein (Hemoglobin-like protein) (Flavohemoglobin) (Nitric oxide dioxygenase) (EC 1.14.12.17).
- metE. Site: ATGAAAGTCCTTCAC at -250 (score 4.9). Genes: metE (CKO_00171): 5-methyltetrahydropteroyltriglutamate--homocysteine methyltransferase (EC 2.1.1.14).
- metA. Site: GTGAAACTTTCTCAC at -111 (score 4.8). Genes: metA (CKO_03907): Homoserine O-succinyltransferase (EC 2.3.1.46).
- metF. Sites: TTGAATTTTTTTCAC at -156 (score 4.4); CTGAGTATTCCTCAC at -136 (score 4.2); ATGAGCTTTTTTCAC at 0 (score 4.6). Genes: metF (CKO_03051): 5,10-methylenetetrahydrofolate reductase (EC 1.5.1.20).
- PF08908-metE2-2. Site: ATGAATATGACTCAT at -182 (score 4.2). Genes: PF08908 (CKO_02940): Protein of unknown function DUF1852; metE2-2 (CKO_02941): Methionine synthase II, vitamin-B12 independent (EC 2.1.1.14).

Biological process: Methionine biosynthesis
Effector: Homocysteine
Regulator family: LysR
Regulator locus tag: CKO_04215
Regulog: MetR - Enterobacteriales
